Reaction: UDP (MNXM1102128) + GlcNAc-Gal globoside (homo sapiens) (MNXM11679) = Galactosylgloboside (homo sapiens) (MNXM1104503) + UDP-N-acetyl-alpha-D-glucosamine (MNXM1104529)
Not balanced or not checked.
Compounds:
- UDP (MNXM1102128; chebi:58223), C9H11N2O12P2, charge -3, SMILES O=C1C=CN([C@@H]2O[C@H](COP(=O)([O-])OP(=O)([O-])[O-])[C@@H](O)[C@H]2O)C(=O)N1
- GlcNAc-Gal globoside (homo sapiens) (MNXM11679; biggM:acglcgalgbside_hs)
- Galactosylgloboside (homo sapiens) (MNXM1104503; biggM:galgbside_hs), C51H89N2O28*, charge 0, SMILES [*]C(=O)N[C@@H](CO[C@@H]1O[C@H](CO)[C@@H](O[C@@H]2O[C@H](CO)[C@H](O[C@H]3O[C@H](CO)[C@H](O)[C@H](O[C@@H]4O[C@H](CO)[C@H](O)[C@H](O[C@@H]5O[C@H](CO)[C@H](O)[C@H](O)[C@H]5O)[C@H]4NC(C)=O)[C@H]3O)[C@H](O)[C@H]2O)[C@H](O)[C@H]1O)[C@H](O)/C=C/CCCCCCCCCCCCC
- UDP-N-acetyl-alpha-D-glucosamine (MNXM1104529; chebi:57705), C17H25N3O17P2, charge -2, SMILES CC(=O)N[C@H]1[C@@H](OP(=O)([O-])OP(=O)([O-])OC[C@H]2O[C@@H](N3C=CC(=O)NC3=O)[C@H](O)[C@@H]2O)O[C@H](CO)[C@@H](O)[C@@H]1O

The same reaction in each source database:
- BiGG: H+ + GlcNAc-Gal globoside (homo sapiens) + UDP C9H11N2O12P2 = Galactosylgloboside (homo sapiens) + UDP-N-acetyl-D-glucosamine

Names: UDP-GlcNAc:betaGal beta-1,3-N-acetylglucosaminyltransferase 3, Golgi apparatus

Source identifiers: BiGG B3GNT34g
MetaNetX MNXR96188
